# ultra-long-chain-di-unsaturated-(3R)-3-hydroxyacyl-[acyl-carrier protein] hydro-lyase (ultra-long-chain di-unsaturated trans-2-enoyl-[acyl-carrier protein]-forming)
KEGG reaction R13272

[Equation]
Ultra-long-chain di-unsaturated (3R)-3-hydroxyacyl-[acyl-carrier protein] <=> Ultra-long-chain di-unsaturated trans-2-enoyl-[acyl-carrier protein] + H2O

[Compounds]
- H2O (C00001, H2O)
- Ultra-long-chain di-unsaturated (3R)-3-hydroxyacyl-[acyl-carrier protein] (C22871, C5H8O2SR(R1))
- Ultra-long-chain di-unsaturated trans-2-enoyl-[acyl-carrier protein] (C22872, C5H6OSR(R1))

[Substrate-product pairs]
- Ultra-long-chain di-unsaturated (3R)-3-hydroxyacyl-[acyl-carrier protein] / Ultra-long-chain di-unsaturated trans-2-enoyl-[acyl-carrier protein] (RC01095)

[Pathways]
- Mycolic acid biosynthesis (map00074)
- Metabolic pathways (map01100)
- Biosynthesis of secondary metabolites (map01110)

[Modules]
- Meromycolic acid biosynthesis, initiation and elongation FAS II (KasA and KasB) (M00886)

[Enzymes]
- (EC 4.2.1.-)

[Orthologs]
- meromycolic acid (3R)-3-hydroxyacyl-[acyl-carrier protein] dehydratase HadB (hadB, K27072)
- meromycolic acid (3R)-3-hydroxyacyl-[acyl-carrier protein] dehydratase HadC (hadC, K27073)
- meromycolic acid (3R)-3-hydroxyacyl-[acyl-carrier protein] dehydratase HadD (hadD, K27074)

[Comment]
- general reaction

[References]
- Sacco E et al. The missing piece of the type II fatty acid synthase system from Mycobacterium tuberculosis. Proc Natl Acad Sci U S A 104:14628-33 (2007) PMID:17804795
- Takayama K et al. Pathway to synthesis and processing of mycolic acids in Mycobacterium tuberculosis. Clin Microbiol Rev 18:81-101 (2005) PMID:15653820
- Cantaloube S et al. The Mycobacterium tuberculosis FAS-II dehydratases and methyltransferases define  the specificity of the mycolic acid elongation complexes. PLoS One 6:e29564 (2011) PMID:22216317
- Slama N et al. The changes in mycolic acid structures caused by hadC mutation have a dramatic  effect on the virulence of Mycobacterium tuberculosis. Mol Microbiol 99:794-807 (2016) PMID:26538472
- Lefebvre C et al. HadD, a novel fatty acid synthase type II protein, is essential for alpha- and epoxy-mycolic acid biosynthesis and mycobacterial fitness. Sci Rep 8:6034 (2018) PMID:29662082
- Lefebvre C et al. Discovery of a novel dehydratase of the fatty acid synthase type II critical for ketomycolic acid biosynthesis and virulence of Mycobacterium tuberculosis. Sci Rep 10:2112 (2020) PMID:32034201
